PPARalpha activation leading to pancreatic acinar tumors in the rat and mouse
Adverse outcome pathway 166, AOP-Wiki. Short name: PPARα activation and pancreatic acinar tumors

Abstract:
This putative adverse outcome pathway (AOP) outlines potential key events leading to a tumor outcome in standard carcinogenicity models. This information is based largely on modes of action described previously in cited literature sources and is intended as a resource template for AOP development and data organization. Presentation in this Wiki does not indicate EPA acceptance of a particular pathway for a given reference agent, only that the information has been proposed in some manner. In addition, this putative AOP relates to the model species indicated and does not directly address issues of human relevance.

Events in order:
1. Key event: Increased, PPAR-alpha activation [molecular level]
2. Key event: Decreased, bile flow [organ level]
3. Key event: Alteration, lipid metabolism [cellular level]
4. Key event: prolonged, elevation of serun CCK [tissue level]
5. Key event: Increased, cholestasis [organ level]
6. Key event: Increased, Cellular proliferation / hyperplasia of acinar cells [cellular level]
7. Adverse outcome: Increased, Pancreatic acinar tumors [organ level]

Causal links:
- prolonged, elevation of serun CCK leads to Increased, Cellular proliferation / hyperplasia of acinar cells (adjacent, evidence high)
- Decreased, bile flow leads to Increased, cholestasis (adjacent)
- Increased, PPAR-alpha activation leads to Decreased, bile flow (non-adjacent, evidence moderate)
- Increased, PPAR-alpha activation leads to Increased, cholestasis (non-adjacent, evidence moderate)
- Increased, PPAR-alpha activation leads to Alteration, lipid metabolism (non-adjacent, evidence low)
- Increased, Cellular proliferation / hyperplasia of acinar cells leads to Increased, Pancreatic acinar tumors (non-adjacent, evidence high)
- Increased, cholestasis leads to prolonged, elevation of serun CCK (non-adjacent)

Prototypical stressors: PERFLUOROOCTANOIC ACID

Taxa (evidence): mouse (moderate), rat (high)

References:
1. Biegel, L. B., Hurtt, M. E., Frame, S. R., O'Connor, J. C., and Cook, J. C. (2001). Mechanisms of Extrahepatic Tumor Induction by Peroxisome Proliferators in Male CD Rats. Toxicological Sciences 60(1), 44-55, 10.1093/toxsci/60.1.44.
2. Klaunig, J. E., Babich, M. A., Baetcke, K. P., Cook, J. C., Corton, J. C., David, R. M., DeLuca, J. G., Lai, D. Y., McKee, R. H., Peters, J. M., Roberts, R. A., and Fenner-Crisp, P. A. (2003). PPARalpha agonist-induced rodent tumors: modes of action and human relevance. Critical reviews in toxicology 33(6), 655-780, 10.1080/713608372.